Ortholog: actinidain
KEGG ortholog K29078
EC: 3.4.22.14
